Organism: Homo sapiens
Source: DisGeNet, disease

Members (3):
1. CASP3, CDH1, NOS2

Category: Eperythrozoonosis